(S)-cheilanthifoline synthase
Rhea reaction RHEA:20485

Enzyme classification: EC 1.14.19.65, (S)-cheilanthifoline synthase
Equation: (S)-scoulerine + reduced [NADPH--hemoprotein reductase] + O2 = (S)-cheilanthifoline + oxidized [NADPH--hemoprotein reductase] + 2 H2O + H(+)
Left side:
- (S)-scoulerine: CHEBI:17129; formula C19H21NO4, charge 0; SMILES COc1cc2c(cc1O)[C@@H]1Cc3ccc(OC)c(O)c3CN1CC2
- reduced [NADPH--hemoprotein reductase]: GENERIC:11964; reactive part FMNH2 (CHEBI:57618)
- O2 [dioxygen]: CHEBI:15379; formula O2, charge 0; SMILES O=O
Right side:
- (S)-cheilanthifoline: CHEBI:16233; formula C19H19NO4, charge 0; SMILES COc1cc2c(cc1O)[C@@H]1Cc3ccc4c(c3CN1CC2)OCO4
- oxidized [NADPH--hemoprotein reductase]: GENERIC:11965; reactive part FMN (CHEBI:58210)
- H(+) [hydron]: CHEBI:15378; formula H, charge 1; SMILES [H+]
- 2 x H2O [water]: CHEBI:15377; formula H2O, charge 0; SMILES O
Reaction SMILES (left to right): [H][C@@]12CC3=C(CN1CCC1=C2C=C(O)C(OC)=C1)C(O)=C(OC)C=C3.CC1=C(C)C=C2C(=C1)NC1=C(NC(=O)NC1=O)N2C[C@H](O)[C@H](O)[C@H](O)COP(=O)([O-])[O-].O=O>>[H][C@@]12CC3=C(CN1CCC1=C2C=C(O)C(OC)=C1)C1=C(C=C3)OCO1.CC1=C(C)C=C2C(=C1)/N=C1/C(=O)[N-]C(=O)N=C1N2C[C@H](O)[C@H](O)[C@H](O)COP(=O)([O-])[O-].[H]O[H].[H]O[H].[H+]
Status: approved, chemically balanced.
Gene Ontology function: GO:0047053 (S)-cheilanthifoline synthase activity
Cross-references: MetaCyc 1.14.21.2-RXN; KEGG R03834
Comment: Published in: "Two methylenedioxy bridge-forming cytochrome P-450 dependent enzymes are involved in (S)-stylopine biosynthesis." Bauer, W. and Zenk, M.H. Journal Phytochemistry 30,2953-2961 (1991).

Enzymes curated in Swiss-Prot (2 proteins, 2 organisms):
- Argemone mexicana (Mexican prickly poppy): CYP719A14, Cheilanthifoline synthase (B1NF20; experimental; PMID:21094631)
- Eschscholzia californica (California poppy): CYP719A5, Cheilanthifoline synthase (B5UAQ8; experimental; PMID:18854999)

Literature: PMID:18854999, PMID:21094631
